CTF4 (SGD:S000006339)
Organism: Saccharomyces cerevisiae S288C
Type: Gene Ontology causal activity model

Annotated activities:
- CTF4 has chromatin binding [PMID 20381454]
- CTF4 acts in DNA repair [PMID 1448101]
- CTF4 acts in DNA replication initiation [PMID 20980819]
- CTF4 acts in establishment of sister chromatid cohesion [PMID 23334284]
- CTF4 acts in double-strand break repair via break-induced replication [PMID 20516198]
- CTF4 acts in mitotic sister chromatid cohesion [PMID 14742714]
- CTF4 acts in DNA-templated DNA replication [PMID 1448101]
Other statements:
- CTF4 (located in nuclear chromosome) [PMID 11287619]
- CTF4 (located in nuclear replication fork) [PMID 16962805]
- CTF4 (located in nucleus) [PMID 22842922]